MNXR121237: reaction in the MetaNetX namespace

Reaction: glutathione disulfide + hydroxylamine = S-(hydroxysulfenamide)glutathione + glutathione
Mass and charge balanced.
Compounds:
- glutathione disulfide (MNXM1371191; chebi:58297), C20H30N6O12S2, charge -2, SMILES [NH3+][C@@H](CCC(=O)N[C@@H](CSSC[C@H](NC(=O)CC[C@H]([NH3+])C(=O)[O-])C(=O)NCC(=O)[O-])C(=O)NCC(=O)[O-])C(=O)[O-]
- hydroxylamine (MNXM730229; chebi:15429), H3NO, charge 0, SMILES [H]ON([H])[H]
- S-(hydroxysulfenamide)glutathione (MNXM165123; chebi:229723), C10H17N4O7S, charge -1, SMILES [NH3+][C@@H](CCC(=O)N[C@@H](CSNO)C(=O)NCC(=O)[O-])C(=O)[O-]
- glutathione (MNXM490899; chebi:57925), C10H16N3O6S, charge -1, SMILES [NH3+][C@@H](CCC(=O)N[C@@H](CS)C(=O)NCC(=O)[O-])C(=O)[O-]

The same reaction in each source database:
- MetaCyc RXN-17886: S-(hydroxysulfenamide)glutathione + glutathione => glutathione disulfide + hydroxylamine
